eugenol and isoeugenol biosynthesis

Organisms with evidence: Petunia x hybrida, Clarkia breweri, Ocimum basilicum
Source: PlantCyc 17.0

Reaction steps:
1. coniferyl alcohol + acetyl-CoA => coniferyl acetate + coenzyme A (EC 2.3.1.224; RXN-9244)
   enzyme: coniferyl acohol acetyltransferase [Petunia x hybrida], encoded by CFAT; evidence: PMID 17241449. Note: A cDNA clone was isolated from Petunia hybrida and the cDNA was recombinantly expressed in E.coli. The recombinnat protein was purified and characterized, the molecular weight of the protein was determined at 51.1 kDa. The protein was shown to catalyze the conversion of coniferyl alcochol into coniferyl acetate. The enyme could also act on other substrates like 1-octanol, cinnamyl alcohol, geraniol and sinapyl alcohol.
   enzyme: PmCFAT2 [Prunus mume], gene not recorded. Note: This protein, along with PmCFAT1, were initially identified via BLASTP using known CFAT proteins from Petunia x hybrida and Larrea tridentata as queries. The enzymes were transiently expressed in Nicotiana benthamiana leaves and crude protein extracted. The protein extract was found to catalyze the production of eugenol, the relevant downstream product, as well as Co-A which is released during the CFAT reaction, In vitro. PmCFAT1 and PmCFAT2 were assayed for expression in floral organs via qRT-PCR and PmCFAT2 was found to have higher expression in sepals and carpels.
   enzyme: PmCFAT1 [Vaccinium corymbosum], gene not recorded. Note: This protein, along with PmCFAT2, were initially identified via BLASTP using known CFAT proteins from Petunia x hybrida and Larrea tridentata as queries. The enzymes were transiently expressed in Nicotiana benthamiana leaves and crude protein extracted. The protein extract was found to catalyze the production of eugenol, the relevant downstream product, as well as Co-A which is released during the CFAT reaction, In vitro. PmCFAT1 and PmCFAT2 were assayed for expression in floral organs via qRT-PCR and PmCFAT1 was found to have higher expression in stamens and petals.
2. coniferyl acetate + NADPH => isoeugenol + acetate + NADP+ (EC 1.1.1.319; RXN-9246)
   enzyme: Cb-isoeugenol synthase [Clarkia breweri], encoded by CbIGS1; evidence: PMID 18208524. Note: An enzyme has been isolated from flowers of Clarkia breweri and the enzyme was shown to catalyze the formation of isoeugenol. This protein showed 58% homology to the basil eugenol synthase enzyme (ObEGS1). In vitro mutagenesis showed that alteration of a single amino acid residue altered the product specificity of the enzyme.
   enzyme: isoeugenol synthase [Petunia x hybrida], encoded by IGS1; evidence: PMID 16782809. Note: A cDNA clone was isolated from Petunia hybrida petals and the cDNA was recombinantly expressed in E.coli and the molecular weight of the protein was determined at 35.9 kDa. The protein was shown to catalyze the conversion of coniferyl acetate to isoeugenol. this enzyme belongs to the PIP family of NADPH-dependent oxidoreductases.
3. coniferyl acetate + NADPH => eugenol + acetate + NADP+ (EC 1.1.1.318; RXN-9245)
   enzyme: Cb-eugenol synthase [Clarkia breweri], encoded by CbEGS2; evidence: PMID 18208524. Note: An enzyme has been isolated from flowers of Clarkia breweri and the protein was shown to catalyze the formation of eugenol. This protein was shown to have higher similarity with other reducatases and shared 46% homology with CbEGS1 and CbIGS1
   enzyme: Cb-eugenol synthase [Clarkia breweri], encoded by CbEGS1; evidence: PMID 18208524. Note: An enzyme has been isolated from flowers of Clarkia breweri and the enzyme was shown to catalyze the formation of eugenol. This protein showed 59% homology to the basil eugenol synthase enzyme (ObEGS1). In vitro mutagenesis showed that alteration of a single amino acid residue altered the product specificity of the enzyme.
   enzyme: eugenol synthase [Ocimum basilicum], encoded by EGS1; evidence: PMID 16782809. Note: A cDNA clone was isolated from peltate glands of Ocimum. The cDNA was recombinantly expressed in E.coli and the molecular weight of the protein was determined at 35.6 kDa. The protein was shown to catalyze the conversion of coniferyl acetate to eugenol in the presence of NADPH and acetyl CoA. Basil EGS has been crystrallized and the structure-activity relationship has been studied as the enzyme crystals were obtained in apo and holo form as well as in complex with the cofactor NADPH, a tentative reaction mechanism has been proposed for the eugenol synthase activity [PMID 17912370]
   enzyme: eugenol synthase [Petunia x hybrida], encoded by EGS1; evidence: PMID 18208524. Note: A cDNA clone was isolated from petals of Petunia hybrida. The cDNA was recombinantly expressed in E.coli and the protein was shown to catalyze the conversion of coniferyl acetate to eugenol. This protein showed 82% homology to the Clarkia enzyme; CbEGS2.
   follows step 1

Genes (6): CFAT, CbIGS1, IGS1, CbEGS2, CbEGS1, EGS1

Identifier: PWY-5859
Pathway class: Cinnamate Biosynthesis
Linked pathways: eugenol -> volatile cinnamoic ester biosynthesis; isoeugenol -> volatile cinnamoic ester biosynthesis
References: PMID 16782809, 17912370, 18215676, 18208524, 17241449

Summary:
Eugenol and isoeugenol are scent volatiles of the phenylpropene type that plants emit as attractants and in defense. The phenylpropenes have a phenyl ring with a propenyl side chain derived from coumaryl, coniferyl and sinapyl alcohol which precursors of the lignin biosynthetic pathway [PMID 17912370]. Eugenol has been in the forefront of the spice trade since ancient times, the food-preserving and analgesic properties of eugenol-rich clove has led discoveries of new nations and trade routes. The characteristic scent of basil plant is due to the volatile eugenol, produced by the enzyme eugenol synthase [PMID 17912370]. The antimicrobial properties of neutrophils are shown to be inhibited by eugenol [PMID 18215676]. Different plants emit them in combinations of varying amounts which imparts the distinctive aromas of flowers, in Clarkia the flowers emit an equal mixture of eugenol and isogenol giving them strong scents [PMID 18208524] and in Petunia the flowers emit more isoeugenol and small amounts of eugenol having odor similar to freshly cut herbs. The emission of these scent volatiles are diurnal in Petunia, the maximum being at midnight [PMID 17241449].
